Possible Homo sapiens genes, matched automatically to the figure's text: E2F5, TP53, RB1, AKT2, MTOR, GSK3A, E2F6, E2F7, GSK3B, AKT3, E2F8, AKT1, PIK3IP1, PTEN, DDHD1, CDS2, LCLAT1, MBOAT7, CDS1, AGPAT3, ELOVL1, ACLY, ELOVL3, FASN, ACSL4, ELOVL6, SCD5, PPAT, ELOVL7, ELOVL5, SCD, FADS2, FADS1, LPA, ALOX5, MT-CO2, MT-CO1

Caption: Integrated network of PI3K/AKT signaling and lipid metabolism in cancer. The biochemical network illustrates the interplay between PI3K/Akt signaling and lipid metabolic pathways in cancer. Protein–protein interactions (PPIs) are obtained from the STRING database and are shown as grey solid lines, including only interactions with a combined score ≥0.7. Synthetic reactions of metabolites, fatty acids (FAs), and lipids curated from the literature are depicted as black arrows.13,21,27 Enzymes catalyzing specific reactions are indicated by blue dotted lines, while literature reported FA or lipid specificities are highlighted with bold black dashed lines.19,20,24,25,27 BioDolphin-verified lipid–protein interactions are shown as pink lines.63 FAs are highlighted (yellow), as are proteins (blue), lipids (light green), and metabolites (dark green). The network is organized into five color-coded functional modules: PI3K/Akt signaling in cancer (green), phosphoinositide synthesis (purple), phosphatidylinositol synthesis (orange), fatty acid metabolism (yellow), and fatty acid biosynthesis (blue). The PI3K/AKT signaling module highlights key oncogenes and tumor suppressors, including TP53, PTEN, MTOR, AKT isoforms, GSK3A/B, and multiple PI3K subunits. The phosphoinositide synthesis module highlights enzymes involved in the conversion of phosphatidylinositol (PI) into phosphoinositides These metabolites serve as key signaling lipids. The PI synthesis module highlights enzymes involved in the biosynthesis and remodeling of PI. The FA metabolism module highlights enzymes involved in elongation and desaturation of saturated FAs (SFA), contributing to membrane biophysics and signaling lipid pools, whereas the FA biosynthesis module highlights enzymes involved in the de novo synthesis of FAs. In addition, the network includes the eicosanoid biosynthetic pathways, illustrating the conversion of arachidonic acid (AA) into prostaglandins and leukotrienes. This network highlights how lipid chemistry intersects with signaling topology, providing a framework for chemical biology-driven interrogation of membrane-associated interaction networks. *Phosphoinositide synthesis scheme is simplified for clarity; additional detail is provided in Fig. 2. Protein abbreviations: ACACA, acetyl-CoA carboxylase alpha (ACC); ACLY, ATP citrate lyase; ACSL4, Long-chain-fatty-acid-CoA ligase 4; AGPAT3, 1-acylglycerol-3-phosphate O-acyltransferase 3; AKT1/2/3, AKT serine/threonine kinase 1/2/3; ALOX5, arachidonate 5-lipoxygenase; CDS, cytidine diphosphate diacylglycerol synthase; COX1/2, cyclooxygenase 1/2; DDHD1, PLA DDHD domain containing 1; ELOVL1/3/5/6/7, elongation of very long chain fatty acids protein 1/5/6/7; FADS1/2, fatty acid desaturase 1/2; FASN, fatty acid synthase; FLAP, lipoxygenase activating protein; GPAT, glycerol 3-phosphate acyltransferase; GSK3A/B, glycogen synthase kinase 3 alpha/beta, LCLAT, lysocardiolipin acyltransferase; LPAAT, lysophosphatidic acid acyltransferase; MBOAT7, membrane-bound O-acyltransferase domain-containing protein 7; MTOR, mechanistic target of rapamycin; PIK3A/C/R/IP1, phosphoinositide 3-kinase alpha/gamma/regulatory subunit/interacting protein 1; PIS, phosphatidylinositol synthase; PLA, phospholipase A; PPAT, phosphoribosyl pyrophosphate amidotransferase; PTEN; phosphatase and tensin homolog; RB1, retinoblastoma protein; SCD, stearoyl-CoA desaturase; SHIP1, Src homology 2 (SH2) domain containing inositol polyphosphate 5-phosphatase 1 or inositol-polyphosphate 5-phosphatase domain (INPP5D); SREBF1, sterol regulatory element-binding transcription factor 1; TP53, tumor protein p53. Lipid and metabolite abbreviations: AA, arachidonic acid; CDP-DAG, cytidine diphosphate diacylglycerol; FA, fatty acid; G3P, glycerol 3-phosphate; LPI, lysophosphatidylinositol; LPA, lysophosphatidic acid; MUFA, monounsaturated FA; PA, phosphatidic acid; PI, phosphatidylinositol; PIP, phosphatidylinositol monophosphate; PIP2, phosphatidylinositol bisphosphate; PIP3, phosphatidylinositol trisphosphate; PUFA, polyunsaturated FA; SFA, saturated FA
Paper: Decoding protein-phospholipid interaction networks in cancer: the role of acyl-chain remodeling. Berit Blume, et al. RSC Chem Biol. 2026 Apr 23;7(6). PMC13140690, F3
Pathway figure: Decoding protein-phospholipid interaction networks in cancer: the role of acyl-chain remodeling
